Pathway: gluconeogenesis
Organism: Mycolicibacterium paratuberculosis (strain ATCC BAA-968 / K-10) (Mycobacterium paratuberculosis)

Class: Carbohydrate biosynthesis

Member: Phosphoenolpyruvate carboxykinase [GTP], gene pckG (MAP_3646), UniProt Q73TS2, EC 4.1.1.32
  oxaloacetate + GTP = phosphoenolpyruvate + GDP + CO2 [RHEA:10388]
  Cofactors: Mn(2+)
  Location: Cytoplasm
  Evidence for the pathway: by sequence model
Member: Glucose-6-phosphate isomerase, gene pgi (MAP_0891c), UniProt Q742E4, EC 5.3.1.9
  alpha-D-glucose 6-phosphate = beta-D-fructose 6-phosphate [RHEA:11816]
  Location: Cytoplasm
  Evidence for the pathway: by sequence model
Member: Triosephosphate isomerase, gene tpiA (MAP_1166), UniProt Q741C5, EC 5.3.1.1
  D-glyceraldehyde 3-phosphate = dihydroxyacetone phosphate [RHEA:18585]
  Location: Cytoplasm
  Function: Involved in the gluconeogenesis. Catalyzes stereospecifically the conversion of dihydroxyacetone phosphate (DHAP) to D-glyceraldehyde-3-phosphate (G3P).
  Evidence for the pathway: by sequence model
